trans-Zeatin riboside (cpd15136) in ModelSEED biochemistry

formula C15H21N5O5, charge 0, mass 351.0; SMILES C/C(=C\CNc1ncnc2c1ncn2[C@@H]1O[C@H](CO)[C@@H](O)[C@H]1O)CO; InChIKey GOSWTRUMMSCNCW-HNNGNKQASA-N

Synonyms: ZR; zeatin riboside

KEGG C16431; MetaCyc CPD-4208

Formed in:
- H2O + Isopentenyl adenosine <=> 2 H+ + trans-Zeatin riboside (rxn07855)
- H2O + trans-Zeatin riboside monoiphosphate <=> Phosphate + H+ + trans-Zeatin riboside (rxn07859)
- H2O + trans-Zeatin riboside monophosphate => Phosphate + trans-Zeatin riboside (rxn11696)
- O2 + Reduced flavoprotein + Isopentenyl adenosine <=> H2O + Oxidized flavoprotein + trans-Zeatin riboside (rxn15715)
- Adenosine + FADH2 + 3-methyl-4-trans-hydroxy-2-butenal => H2O + FAD + trans-Zeatin riboside (rxn23971, EC 1.5.99.12)
- H+ [outside] + trans-Zeatin riboside [outside] <=> H+ [inside] + trans-Zeatin riboside [inside] (rxn27358)
- trans-Zeatin riboside [inside] <=> trans-Zeatin riboside [outside] (rxn32602)
- H2O + Isopentenyl adenosine + Acceptor <=> trans-Zeatin riboside + Donor-H2 (rxn41741)
Consumed in:
- 2 H+ + trans-Zeatin riboside <=> Dihydrozeatin riboside (rxn07856)
- H2O + trans-Zeatin riboside <=> D-Ribose + Zeatin (rxn07862)
- H2O + trans-Zeatin riboside <=> Zeatin + beta-D-Ribofuranose (rxn15718)
- H2O + trans-Zeatin riboside <=> Zeatin + RIBOSE (rxn23927)
- trans-Zeatin riboside => Indolepyruvate (rxn30838)
- H2O + trans-Zeatin riboside => Zeatin + Ribose (rxn30840)